10,10-bis(4-pyridinylmethyl)-9(10H)-anthracenone
Rattus norvegicus, Comparative Toxicogenomics Database, MeSH C112297

Effects on cell and tissue processes:
- 10,10-bis(4-pyridinylmethyl)-9(10H)-anthracenone results in increased transmission of nerve impulse, in Hippocampus, Neurons, Cells, Cultured (PMID 26348896)
